Organism: Bacillus licheniformis DSM 13
Source: RegPrecise 3
Regulator type: Transcription factor
Regulation mode: repressor
Size: 2 genes in 1 operons
Method: comparative genomics reconstruction; positions are relative to the first gene's start codon

Regulated operons:
- aseA-arsC. Site: AATATAAGCATTGACTTATATA at -79 (score 6.6). Genes: aseA (BLi02123): Arsenic efflux pump protein; arsC (BLi02122): Arsenate reductase (EC 1.20.4.1).

Regulon: AseR regulon
Biological process: Arsenic resistance
Effector: Arsenite
Regulator family: ArsR
Regulator locus tag: BLi02124
Regulog: AseR - Bacillales
